serine--tRNA ligase
Rhea reaction RHEA:42580 (part 3 of 3)

Enzyme classification: EC 6.1.1.11, serine--tRNA ligase
Equation: tRNA(Sec) + L-serine + ATP = L-seryl-tRNA(Sec) + AMP + diphosphate + H(+)
Left side:
- tRNA(Sec): GENERIC:10128; reactive part AMP 3'-end residue (CHEBI:78442)
- L-serine [L-serine zwitterion]: CHEBI:33384; formula C3H7NO3, charge 0; SMILES [NH3+][C@@H](CO)C(=O)[O-]
- ATP [ATP(4−)]: CHEBI:30616; formula C10H12N5O13P3, charge -4; SMILES Nc1ncnc2c1ncn2[C@@H]1O[C@H](COP(=O)([O-])OP(=O)([O-])OP(=O)([O-])[O-])[C@@H](O)[C@H]1O
Right side:
- L-seryl-tRNA(Sec): GENERIC:9742; reactive part 3'-(L-seryl)adenylyl group (CHEBI:78533)
- AMP [adenosine 5'-monophosphate(2−)]: CHEBI:456215; formula C10H12N5O7P, charge -2; SMILES Nc1ncnc2c1ncn2[C@@H]1O[C@H](COP(=O)([O-])[O-])[C@@H](O)[C@H]1O
- diphosphate [diphosphate(3−)]: CHEBI:33019; formula HO7P2, charge -3; SMILES O=P([O-])([O-])OP(=O)([O-])O
- H(+) [hydron]: CHEBI:15378; formula H, charge 1; SMILES [H+]
Reaction SMILES (left to right): *P(=O)([O-])OC[C@H]1O[C@@H](N2C=NC3=C(N)N=CN=C32)[C@H](O)[C@@H]1O.[NH3+][C@@H](CO)C(=O)[O-].NC1=NC=NC2=C1N=CN2[C@@H]1O[C@H](COP(=O)([O-])OP(=O)([O-])OP(=O)([O-])[O-])[C@@H](O)[C@H]1O>>*P(=O)([O-])OC[C@H]1O[C@@H](N2C=NC3=C2N=CN=C3N)[C@H](O)[C@@H]1OC(=O)[C@@H](N)CO.NC1=NC=NC2=C1N=CN2[C@@H]1O[C@H](COP(=O)([O-])[O-])[C@@H](O)[C@H]1O.O=P([O-])([O-])OP(=O)([O-])O.[H+]
Status: approved, chemically balanced.
Gene Ontology function: GO:0004828 serine-tRNA ligase activity
Cross-references: EcoCyc RXN0-2161; MetaCyc RXN0-2161; KEGG R08218

- Prochlorococcus marinus subsp. pastoris (strain CCMP1986 / NIES-2087 / MED4): serS, Serine--tRNA ligase (Q7V0R7; by sequence model)
- Prosthecochloris aestuarii (strain DSM 271 / SK 413): serS, Serine--tRNA ligase (B4S6M3; by sequence model)
- Proteus mirabilis (strain HI4320): serS, Serine--tRNA ligase (B4EV93; by sequence model)
- Pseudarthrobacter chlorophenolicus (strain ATCC 700700 / DSM 12829 / CIP 107037 / JCM 12360 / KCTC 9906 / NCIMB 13794 / A6) (Arthrobacter chlorophenolicus): serS, Serine--tRNA ligase (B8H9Q1; by sequence model)
- Pseudoalteromonas atlantica (strain T6c / ATCC BAA-1087): serS, Serine--tRNA ligase (Q15T16; by sequence model)
- Pseudoalteromonas translucida (strain TAC 125): serS, Serine--tRNA ligase (Q3IH21; by sequence model)
- Pseudomonas aeruginosa (strain ATCC 15692 / DSM 22644 / CIP 104116 / JCM 14847 / LMG 12228 / 1C / PRS 101 / PAO1): serS, Serine--tRNA ligase (Q9I0M6; by sequence model)
- Pseudomonas aeruginosa (strain LESB58): serS, Serine--tRNA ligase (B7UW10; by sequence model)
- Pseudomonas aeruginosa (strain UCBPP-PA14): serS, Serine--tRNA ligase (Q02NA4; by sequence model)
- Pseudomonas entomophila (strain DSM 28517 / CCUG 61470 / CECT 7985 / L48): serS, Serine--tRNA ligase (Q1IBD0; by sequence model)
- Pseudomonas fluorescens (strain ATCC BAA-477 / NRRL B-23932 / Pf-5): serS, Serine--tRNA ligase (Q4K9V7; by sequence model)
- Pseudomonas fluorescens (strain Pf0-1): serS, Serine--tRNA ligase (Q3KA84; by sequence model)
- Pseudomonas fluorescens (strain SBW25): serS, Serine--tRNA ligase (C3JY54; by sequence model)
- Pseudomonas paraeruginosa (strain DSM 24068 / PA7) (Pseudomonas aeruginosa (strain PA7)): serS, Serine--tRNA ligase (A6V4H5; by sequence model)
- Pseudomonas putida (strain ATCC 47054 / DSM 6125 / CFBP 8728 / NCIMB 11950 / KT2440): serS, Serine--tRNA ligase (Q88FT2; by sequence model)
- Pseudomonas putida (strain ATCC 700007 / DSM 6899 / JCM 31910 / BCRC 17059 / LMG 24140 / F1): serS, Serine--tRNA ligase (A5W1H6; by sequence model)
- Pseudomonas putida (strain GB-1): serS, Serine--tRNA ligase (B0KLW8; by sequence model)
- Pseudomonas putida (strain W619): serS, Serine--tRNA ligase (B1JBE0; by sequence model)
- Pseudomonas savastanoi pv. phaseolicola (strain 1448A / Race 6) (Pseudomonas syringae pv. phaseolicola (strain 1448A / Race 6)): serS, Serine--tRNA ligase (Q48H74; by sequence model)
- Pseudomonas syringae pv. syringae (strain B728a): serS, Serine--tRNA ligase (Q4ZRL5; by sequence model)
- Pseudomonas syringae pv. tomato (strain ATCC BAA-871 / DC3000): serS, Serine--tRNA ligase (Q87ZS9; by sequence model)
- Pseudothermotoga lettingae (strain ATCC BAA-301 / DSM 14385 / NBRC 107922 / TMO) (Thermotoga lettingae): serS, Serine--tRNA ligase (A8F3R6; by sequence model)
- Psychrobacter arcticus (strain DSM 17307 / VKM B-2377 / 273-4): serS, Serine--tRNA ligase (Q4FR92; by sequence model)
- Psychrobacter cryohalolentis (strain ATCC BAA-1226 / DSM 17306 / VKM B-2378 / K5): serS, Serine--tRNA ligase (Q1Q9M6; by sequence model)
- Psychrobacter sp. (strain PRwf-1): serS, Serine--tRNA ligase (A5WFN9; by sequence model)
- Psychromonas ingrahamii (strain DSM 17664 / CCUG 51855 / 37): serS, Serine--tRNA ligase (A1SVE4; by sequence model)
- Pyrobaculum aerophilum (strain ATCC 51768 / DSM 7523 / JCM 9630 / CIP 104966 / NBRC 100827 / IM2): serS, Serine--tRNA ligase (Q8ZTP4; by sequence model)
- Pyrobaculum calidifontis (strain DSM 21063 / JCM 11548 / VA1): serS, Serine--tRNA ligase (A3MX52; by sequence model)
- Pyrobaculum islandicum (strain DSM 4184 / JCM 9189 / GEO3): serS, Serine--tRNA ligase (A1RRX4; by sequence model)
- Pyrobaculum neutrophilum (strain DSM 2338 / JCM 9278 / NBRC 100436 / V24Sta) (Thermoproteus neutrophilus): serS, Serine--tRNA ligase (B1Y9Y4; by sequence model)
- Pyrococcus abyssi (strain GE5 / Orsay): serS, Serine--tRNA ligase (Q9UZ21; by sequence model)
- Pyrococcus furiosus (strain ATCC 43587 / DSM 3638 / JCM 8422 / Vc1): serS, Serine--tRNA ligase (Q8U1K2; by sequence model)
- Pyrococcus horikoshii (strain ATCC 700860 / DSM 12428 / JCM 9974 / NBRC 100139 / OT-3): serS, Serine--tRNA ligase (O58441; by sequence model)
- Ralstonia nicotianae (strain ATCC BAA-1114 / GMI1000) (Ralstonia solanacearum): serS, Serine--tRNA ligase (Q8XWY3; by sequence model)
- Ralstonia pickettii (strain 12J): serS, Serine--tRNA ligase (B2U9Y5; by sequence model)
- Rattus norvegicus (Rat): Sars1, Serine--tRNA ligase, cytoplasmic (Q6P799; by similarity)
- Rhizobium etli (strain ATCC 51251 / DSM 11541 / JCM 21823 / NBRC 15573 / CFN 42): serS, Serine--tRNA ligase (Q2K967; by sequence model)
- Rhizobium etli (strain CIAT 652): serS, Serine--tRNA ligase (B3PXU3; by sequence model)
- Rhizobium johnstonii (strain DSM 114642 / LMG 32736 / 3841) (Rhizobium leguminosarum bv. viciae): serS, Serine--tRNA ligase (Q1MHM2; by sequence model)
- Rhizobium leguminosarum bv. trifolii (strain WSM2304): serS, Serine--tRNA ligase (B5ZMG0; by sequence model)
- Rhizobium meliloti (strain 1021) (Ensifer meliloti) (Sinorhizobium meliloti): serS, Serine--tRNA ligase (Q92Q22; by sequence model)
- Rhizobium rhizogenes (strain K84 / ATCC BAA-868) (Agrobacterium radiobacter): serS, Serine--tRNA ligase (B9JEH1; by sequence model)
- Rhizorhabdus wittichii (strain DSM 6014 / CCUG 31198 / JCM 15750 / NBRC 105917 / EY 4224 / RW1) (Sphingomonas wittichii): serS, Serine--tRNA ligase (A5V3Y9; by sequence model)
- Rhodococcus jostii (strain RHA1): serS, Serine--tRNA ligase (Q0S9E8; by sequence model)
- Rhodococcus opacus (strain B4): serS, Serine--tRNA ligase (C1B914; by sequence model)
- Rhodopirellula baltica (strain DSM 10527 / NCIMB 13988 / SH1): serS, Serine--tRNA ligase (Q7UXX6; by sequence model)
- Rhodopseudomonas palustris (strain ATCC BAA-98 / CGA009): serS, Serine--tRNA ligase (Q6N5X5; by sequence model)
- Rhodopseudomonas palustris (strain BisA53): serS, Serine--tRNA ligase (Q07N47; by sequence model)
- Rhodopseudomonas palustris (strain BisB18): serS, Serine--tRNA ligase (Q214W8; by sequence model)
- Rhodopseudomonas palustris (strain BisB5): serS, Serine--tRNA ligase (Q136H4; by sequence model)
- Rhodopseudomonas palustris (strain HaA2): serS, Serine--tRNA ligase (Q2IWG6; by sequence model)
- Rhodopseudomonas palustris (strain TIE-1): serS, Serine--tRNA ligase (B3Q6H9; by sequence model)
- Rhodospirillum centenum (strain ATCC 51521 / SW): serS, Serine--tRNA ligase (B6ISM1; by sequence model)
- Rhodospirillum rubrum (strain ATCC 11170 / ATH 1.1.1 / DSM 467 / LMG 4362 / NCIMB 8255 / S1): serS, Serine--tRNA ligase (Q2RTH5; by sequence model)
- Rickettsia africae (strain ESF-5): serS, Serine--tRNA ligase (C3PLR3; by sequence model)
- Rickettsia akari (strain Hartford): serS, Serine--tRNA ligase (A8GPX3; by sequence model)
- Rickettsia bellii (strain OSU 85-389): serS, Serine--tRNA ligase (A8GY58; by sequence model)
- Rickettsia bellii (strain RML369-C): serS, Serine--tRNA ligase (Q1RKF4; by sequence model)
- Rickettsia canadensis (strain McKiel): serS, Serine--tRNA ligase (A8EZY3; by sequence model)
- Rickettsia conorii (strain ATCC VR-613 / Malish 7): serS, Serine--tRNA ligase (Q92GA7; by sequence model)
- Rickettsia felis (strain ATCC VR-1525 / URRWXCal2) (Rickettsia azadi): serS, Serine--tRNA ligase (Q4UK35; by sequence model)
- Rickettsia massiliae (strain Mtu5): serS, Serine--tRNA ligase (A8F2S3; by sequence model)
- Rickettsia peacockii (strain Rustic): serS, Serine--tRNA ligase (C4K208; by sequence model)
- Rickettsia prowazekii (strain Madrid E): serS, Serine--tRNA ligase (Q9ZCG5; by sequence model)
- Rickettsia rickettsii (strain Iowa): serS, Serine--tRNA ligase (B0BV96; by sequence model)
- Rickettsia rickettsii (strain Sheila Smith): serS, Serine--tRNA ligase (A8GTQ7; by sequence model)
- Rickettsia typhi (strain ATCC VR-144 / Wilmington): serS, Serine--tRNA ligase (Q68VW6; by sequence model)
- Rippkaea orientalis (strain PCC 8801 / RF-1) (Cyanothece sp. (strain PCC 8801)): serS, Serine--tRNA ligase (B7JY63; by sequence model)
- Roseiflexus castenholzii (strain DSM 13941 / HLO8): serS, Serine--tRNA ligase (A7NJB8; by sequence model)
- Roseiflexus sp. (strain RS-1): serS, Serine--tRNA ligase (A5UYX1; by sequence model)
- Roseobacter denitrificans (strain ATCC 33942 / OCh 114) (Erythrobacter sp. (strain OCh 114)) (Roseobacter denitrificans): serS, Serine--tRNA ligase (Q166J5; by sequence model)
- Rubrobacter xylanophilus (strain DSM 9941 / JCM 11954 / NBRC 16129 / PRD-1): serS, Serine--tRNA ligase (Q1AX26; by sequence model)
- Ruegeria pomeroyi (strain ATCC 700808 / DSM 15171 / DSS-3) (Silicibacter pomeroyi): serS, Serine--tRNA ligase (Q5LR07; by sequence model)
- Ruegeria sp. (strain TM1040) (Silicibacter sp.): serS, Serine--tRNA ligase (Q1GHY9; by sequence model)
- Saccharolobus islandicus (strain L.S.2.15 / Lassen #1) (Sulfolobus islandicus): serS, Serine--tRNA ligase (C3MQH9; by sequence model)
- Saccharolobus islandicus (strain M.14.25 / Kamchatka #1) (Sulfolobus islandicus): serS, Serine--tRNA ligase (C3MW57; by sequence model)
- Saccharolobus islandicus (strain M.16.27) (Sulfolobus islandicus): serS, Serine--tRNA ligase (C3N6A0; by sequence model)
- Saccharolobus islandicus (strain M.16.4 / Kamchatka #3) (Sulfolobus islandicus): serS, Serine--tRNA ligase (C4KHR4; by sequence model)
- Saccharolobus islandicus (strain Y.G.57.14 / Yellowstone #1) (Sulfolobus islandicus): serS, Serine--tRNA ligase (C3NEQ7; by sequence model)
- Saccharolobus islandicus (strain Y.N.15.51 / Yellowstone #2) (Sulfolobus islandicus): serS, Serine--tRNA ligase (C3NGY7; by sequence model)
- Saccharolobus solfataricus (strain ATCC 35092 / DSM 1617 / JCM 11322 / P2) (Sulfolobus solfataricus): serS, Serine--tRNA ligase (O33780; by sequence model)
- Saccharophagus degradans (strain 2-40 / ATCC 43961 / DSM 17024): serS, Serine--tRNA ligase (Q21K22; by sequence model)
- Salinibacter ruber (strain DSM 13855 / M31): serS, Serine--tRNA ligase (Q2S1G4; by sequence model)
- Salmonella agona (strain SL483): serS, Serine--tRNA ligase (B5F146; by sequence model)
- Salmonella arizonae (strain ATCC BAA-731 / CDC346-86 / RSK2980): serS, Serine--tRNA ligase (A9MHZ1; by sequence model)
- Salmonella choleraesuis (strain SC-B67): serS, Serine--tRNA ligase (Q57R38; by sequence model)
- Salmonella dublin (strain CT_02021853): serS, Serine--tRNA ligase (B5FQ36; by sequence model)
- Salmonella enteritidis PT4 (strain P125109): serS, Serine--tRNA ligase (B5QYP4; by sequence model)
- Salmonella gallinarum (strain 287/91 / NCTC 13346): serS, Serine--tRNA ligase (B5R8I1; by sequence model)
- Salmonella heidelberg (strain SL476): serS, Serine--tRNA ligase (B4TD24; by sequence model)
- Salmonella newport (strain SL254): serS, Serine--tRNA ligase (B4T128; by sequence model)
- Salmonella paratyphi A (strain AKU_12601): serS, Serine--tRNA ligase (B5BBR2; by sequence model)
- Salmonella paratyphi A (strain ATCC 9150 / SARB42): serS, Serine--tRNA ligase (Q5PGI6; by sequence model)
- Salmonella paratyphi B (strain ATCC BAA-1250 / SPB7): serS, Serine--tRNA ligase (A9N7X6; by sequence model)
- Salmonella paratyphi C (strain RKS4594): serS, Serine--tRNA ligase (C0PXT0; by sequence model)
- Salmonella schwarzengrund (strain CVM19633): serS, Serine--tRNA ligase (B4TRS5; by sequence model)
- Salmonella typhi: serS, Serine--tRNA ligase (P67564; by sequence model)
- Salmonella typhimurium (strain LT2 / SGSC1412 / ATCC 700720): serS, Serine--tRNA ligase (P67563; by sequence model)
- Serratia proteamaculans (strain 568): serS, Serine--tRNA ligase (A8GCF0; by sequence model)
- Shewanella amazonensis (strain ATCC BAA-1098 / SB2B): serS, Serine--tRNA ligase (A1S6H5; by sequence model)
- Shewanella baltica (strain OS155 / ATCC BAA-1091): serS, Serine--tRNA ligase (A3D4J4; by sequence model)
- Shewanella baltica (strain OS185): serS, Serine--tRNA ligase (A6WNG1; by sequence model)
- Shewanella baltica (strain OS195): serS, Serine--tRNA ligase (A9L269; by sequence model)
- Shewanella baltica (strain OS223): serS, Serine--tRNA ligase (B8EET7; by sequence model)
- Shewanella denitrificans (strain OS217 / ATCC BAA-1090 / DSM 15013): serS, Serine--tRNA ligase (Q12NE5; by sequence model)
- Shewanella frigidimarina (strain NCIMB 400): serS, Serine--tRNA ligase (Q083B6; by sequence model)
- Shewanella halifaxensis (strain HAW-EB4): serS, Serine--tRNA ligase (B0TUP4; by sequence model)
- Shewanella loihica (strain ATCC BAA-1088 / PV-4): serS, Serine--tRNA ligase (A3QEI8; by sequence model)
- Shewanella oneidensis (strain ATCC 700550 / JCM 31522 / CIP 106686 / LMG 19005 / NCIMB 14063 / MR-1): serS, Serine--tRNA ligase (Q8EEQ9; by sequence model)
- Shewanella pealeana (strain ATCC 700345 / ANG-SQ1): serS, Serine--tRNA ligase (A8H4R2; by sequence model)
- Shewanella piezotolerans (strain WP3 / JCM 13877): serS, Serine--tRNA ligase (B8CP82; by sequence model)
- Shewanella putrefaciens (strain CN-32 / ATCC BAA-453): serS, Serine--tRNA ligase (A4Y6Z5; by sequence model)
- Shewanella sediminis (strain HAW-EB3): serS, Serine--tRNA ligase (A8FV67; by sequence model)
- Shewanella sp. (strain ANA-3): serS, Serine--tRNA ligase (A0KWW5; by sequence model)
- Shewanella sp. (strain MR-4): serS, Serine--tRNA ligase (Q0HIS7; by sequence model)
- Shewanella sp. (strain MR-7): serS, Serine--tRNA ligase (Q0HV57; by sequence model)
- Shewanella sp. (strain W3-18-1): serS, Serine--tRNA ligase (A1RJJ4; by sequence model)
- Shewanella woodyi (strain ATCC 51908 / MS32): serS, Serine--tRNA ligase (B1KG49; by sequence model)
- Shigella boydii serotype 18 (strain CDC 3083-94 / BS512): serS, Serine--tRNA ligase (B2TUI5; by sequence model)
- Shigella boydii serotype 4 (strain Sb227): serS, Serine--tRNA ligase (Q323L0; by sequence model)
- Shigella dysenteriae serotype 1 (strain Sd197): serS, Serine--tRNA ligase (Q32E12; by sequence model)
- Shigella flexneri: serS, Serine--tRNA ligase (P0A8L4; by sequence model)
- Shigella flexneri serotype 5b (strain 8401): serS, Serine--tRNA ligase (Q0T8M9; by sequence model)
- Shigella sonnei (strain Ss046): serS, Serine--tRNA ligase (Q3Z3M7; by sequence model)
- Shouchella clausii (strain KSM-K16) (Alkalihalobacillus clausii): serS, Serine--tRNA ligase (Q5WM19; by sequence model)
- Sinorhizobium fredii (strain NBRC 101917 / NGR234): serS, Serine--tRNA ligase (C3MBU2; by sequence model)
- Sinorhizobium medicae (strain WSM419) (Ensifer medicae): serS, Serine--tRNA ligase (A6U8N8; by sequence model)
- Sodalis glossinidius (strain morsitans): serS, Serine--tRNA ligase (Q2NTY9; by sequence model)
- Solibacter usitatus (strain Ellin6076): serS, Serine--tRNA ligase (Q024V4; by sequence model)
- Solidesulfovibrio magneticus (strain ATCC 700980 / DSM 13731 / RS-1) (Desulfovibrio magneticus): serS, Serine--tRNA ligase (C4XHA0; by sequence model)
- Sorangium cellulosum (strain So ce56) (Polyangium cellulosum (strain So ce56)): serS, Serine--tRNA ligase (A9FM88; by sequence model)
- Sphingopyxis alaskensis (strain DSM 13593 / LMG 18877 / RB2256) (Sphingomonas alaskensis): serS, Serine--tRNA ligase (Q1GV79; by sequence model)
- Staphylococcus aureus (strain COL): serS, Serine--tRNA ligase (Q5HJY7; by sequence model)
- Staphylococcus aureus (strain JH1): serS, Serine--tRNA ligase (A6TXF9; by sequence model)
- Staphylococcus aureus (strain JH9): serS, Serine--tRNA ligase (A5INQ0; by sequence model)
- Staphylococcus aureus (strain MRSA252): serS, Serine--tRNA ligase (Q6GKT6; by sequence model)
- Staphylococcus aureus (strain MSSA476): serS, Serine--tRNA ligase (Q6GD81; by sequence model)
- Staphylococcus aureus (strain MW2): serS, Serine--tRNA ligase (Q8NYY2; by sequence model)
- Staphylococcus aureus (strain Mu3 / ATCC 700698): serS, Serine--tRNA ligase (A7WWP0; by sequence model)
- Staphylococcus aureus (strain Mu50 / ATCC 700699): serS, Serine--tRNA ligase (P61083; by sequence model)
- Staphylococcus aureus (strain N315): serS, Serine--tRNA ligase (P99178; by sequence model)
- Staphylococcus aureus (strain NCTC 8325 / PS 47): serS, Serine--tRNA ligase (P95689)
- Staphylococcus aureus (strain Newman): serS, Serine--tRNA ligase (A6QD48; by sequence model)
- Staphylococcus aureus (strain USA300 / TCH1516): serS, Serine--tRNA ligase (A8YYT2; by sequence model)
- Staphylococcus aureus (strain USA300): serS, Serine--tRNA ligase (Q2FKP7; by sequence model)
- Staphylococcus aureus (strain bovine RF122 / ET3-1): serS, Serine--tRNA ligase (Q2YUR2; by sequence model)
- Staphylococcus carnosus (strain TM300): serS, Serine--tRNA ligase (B9DPW5; by sequence model)
- Staphylococcus epidermidis (strain ATCC 12228 / FDA PCI 1200): serS, Serine--tRNA ligase (Q8CU95; by sequence model)
- Staphylococcus epidermidis (strain ATCC 35984 / DSM 28319 / BCRC 17069 / CCUG 31568 / BM 3577 / RP62A): serS, Serine--tRNA ligase (Q5HK07; by sequence model)
- Staphylococcus haemolyticus (strain JCSC1435): serS, Serine--tRNA ligase (Q4LAK8; by sequence model)
- Staphylococcus saprophyticus subsp. saprophyticus (strain ATCC 15305 / DSM 20229 / NCIMB 8711 / NCTC 7292 / S-41): serS, Serine--tRNA ligase (Q4A172; by sequence model)
- Staphylothermus marinus (strain ATCC 43588 / DSM 3639 / JCM 9404 / F1): serS, Serine--tRNA ligase (A3DP85; by sequence model)
- Stenotrophomonas maltophilia (strain K279a): serS, Serine--tRNA ligase (B2FKE4; by sequence model)
- Stenotrophomonas maltophilia (strain R551-3): serS, Serine--tRNA ligase (B4SP40; by sequence model)
- Streptococcus agalactiae serotype III (strain NEM316): serS, Serine--tRNA ligase (P67565; by sequence model)
- Streptococcus agalactiae serotype Ia (strain ATCC 27591 / A909 / CDC SS700): serS, Serine--tRNA ligase (Q3K326; by sequence model)
- Streptococcus agalactiae serotype V (strain ATCC BAA-611 / 2603 V/R): serS, Serine--tRNA ligase (P67566; by sequence model)
- Streptococcus equi subsp. equi (strain 4047): serS, Serine--tRNA ligase (C0M858; by sequence model)
- Streptococcus equi subsp. zooepidemicus (strain H70): serS, Serine--tRNA ligase (C0ME07; by sequence model)
- Streptococcus equi subsp. zooepidemicus (strain MGCS10565): serS, Serine--tRNA ligase (B4U1C3; by sequence model)
- Streptococcus gordonii (strain Challis / ATCC 35105 / BCRC 15272 / CH1 / DL1 / V288): serS, Serine--tRNA ligase (A8AYV0; by sequence model)
- Streptococcus mutans serotype c (strain ATCC 700610 / UA159): serS, Serine--tRNA ligase (Q8DSB7; by sequence model)
- Streptococcus pneumoniae (strain 70585): serS, Serine--tRNA ligase (C1C5E8; by sequence model)
- Streptococcus pneumoniae (strain ATCC 700669 / Spain 23F-1): serS, Serine--tRNA ligase (B8ZLH8; by sequence model)
- Streptococcus pneumoniae (strain ATCC BAA-255 / R6): serS, Serine--tRNA ligase (Q8DR22; by sequence model)
- Streptococcus pneumoniae (strain Hungary19A-6): serS, Serine--tRNA ligase (B1I9K5; by sequence model)
- Streptococcus pneumoniae (strain JJA): serS, Serine--tRNA ligase (C1CCH7; by sequence model)
- Streptococcus pneumoniae (strain P1031): serS, Serine--tRNA ligase (C1CIR2; by sequence model)
- Streptococcus pneumoniae (strain Taiwan19F-14): serS, Serine--tRNA ligase (C1CPS1; by sequence model)
- Streptococcus pneumoniae serotype 19F (strain G54): serS, Serine--tRNA ligase (B5E7F2; by sequence model)
- Streptococcus pneumoniae serotype 2 (strain D39 / NCTC 7466): serS, Serine--tRNA ligase (Q04M63; by sequence model)
- Streptococcus pneumoniae serotype 4 (strain ATCC BAA-334 / TIGR4): serS, Serine--tRNA ligase (Q97SG0; by sequence model)
- Streptococcus pyogenes serotype M1: serS, Serine--tRNA ligase (Q99YE2; by sequence model)
- Streptococcus pyogenes serotype M12 (strain MGAS2096): serS, Serine--tRNA ligase (Q1JA99; by sequence model)
- Streptococcus pyogenes serotype M12 (strain MGAS9429): serS, Serine--tRNA ligase (Q1JKF1; by sequence model)
- Streptococcus pyogenes serotype M18 (strain MGAS8232): serS, Serine--tRNA ligase (Q8NZN7; by sequence model)
- Streptococcus pyogenes serotype M2 (strain MGAS10270): serS, Serine--tRNA ligase (Q1JFE4; by sequence model)
- Streptococcus pyogenes serotype M28 (strain MGAS6180): serS, Serine--tRNA ligase (Q48RS8; by sequence model)
- Streptococcus pyogenes serotype M3 (strain ATCC BAA-595 / MGAS315): serS, Serine--tRNA ligase (P0DG56; by sequence model)
- Streptococcus pyogenes serotype M3 (strain SSI-1): serS, Serine--tRNA ligase (P0DG57; by sequence model)
- Streptococcus pyogenes serotype M4 (strain MGAS10750): serS, Serine--tRNA ligase (Q1J594; by sequence model)
- Streptococcus pyogenes serotype M49 (strain NZ131): serS, Serine--tRNA ligase (B5XHX4; by sequence model)
- Streptococcus pyogenes serotype M5 (strain Manfredo): serS, Serine--tRNA ligase (A2RCY1; by sequence model)
- Streptococcus pyogenes serotype M6 (strain ATCC BAA-946 / MGAS10394): serS, Serine--tRNA ligase (Q5XAF1; by sequence model)
- Streptococcus sanguinis (strain SK36): serS, Serine--tRNA ligase (A3CQ45; by sequence model)
- Streptococcus thermophilus (strain ATCC BAA-491 / LMD-9): serS, Serine--tRNA ligase (Q03MA3; by sequence model)
- Streptococcus uberis (strain ATCC BAA-854 / 0140J): serS, Serine--tRNA ligase (B9DVD8; by sequence model)
- Streptomyces avermitilis (strain ATCC 31267 / DSM 46492 / JCM 5070 / NBRC 14893 / NCIMB 12804 / NRRL 8165 / MA-4680): serS1, Serine--tRNA ligase 1 (Q82FK8; by sequence model); serS2, Serine--tRNA ligase 2 (Q82KS8; by sequence model)
- Streptomyces coelicolor (strain ATCC BAA-471 / A3(2) / M145): serS, Serine--tRNA ligase (Q9ZBX1; by sequence model)
- Streptomyces griseus subsp. griseus (strain JCM 4626 / CBS 651.72 / NBRC 13350 / KCC S-0626 / ISP 5235): serS, Serine--tRNA ligase (B1VP80; by sequence model)
- Stutzerimonas stutzeri (strain A1501) (Pseudomonas stutzeri): serS, Serine--tRNA ligase (A4VLU7; by sequence model)
- Sulfolobus acidocaldarius (strain ATCC 33909 / DSM 639 / JCM 8929 / NBRC 15157 / NCIMB 11770): serS, Serine--tRNA ligase (Q4J8I4; by sequence model)
- Sulfurihydrogenibium sp. (strain YO3AOP1): serS, Serine--tRNA ligase (B2VA33; by sequence model)
- Sulfurimonas denitrificans (strain ATCC 33889 / DSM 1251) (Thiomicrospira denitrificans (strain ATCC 33889 / DSM 1251)): serS, Serine--tRNA ligase (Q30PY7; by sequence model)
- Sulfurisphaera tokodaii (strain DSM 16993 / JCM 10545 / NBRC 100140 / 7) (Sulfolobus tokodaii): serS, Serine--tRNA ligase (Q970Y4; by sequence model)
- Sulfurovum sp. (strain NBC37-1): serS, Serine--tRNA ligase (A6QBP2; by sequence model)
- Symbiobacterium thermophilum (strain DSM 24528 / JCM 14929 / IAM 14863 / T): serS, Serine--tRNA ligase (Q67TJ8; by sequence model)
- Synechococcus elongatus (strain ATCC 33912 / PCC 7942 / FACHB-805) (Anacystis nidulans R2): serS, Serine--tRNA ligase (Q8GMR7; by sequence model)
- Synechococcus sp. (strain CC9311): serS, Serine--tRNA ligase (Q0I8C9; by sequence model)
- Synechococcus sp. (strain CC9605): serS, Serine--tRNA ligase (Q3AM35; by sequence model)
- Synechococcus sp. (strain CC9902): serS, Serine--tRNA ligase (Q3AV47; by sequence model)
- Synechococcus sp. (strain JA-2-3B'a(2-13)) (Cyanobacteria bacterium Yellowstone B-Prime): serS, Serine--tRNA ligase (Q2JKN4; by sequence model)
- Synechococcus sp. (strain JA-3-3Ab) (Cyanobacteria bacterium Yellowstone A-Prime): serS, Serine--tRNA ligase (Q2JXL1; by sequence model)
- Synechococcus sp. (strain RCC307): serS, Serine--tRNA ligase (A5GRE1; by sequence model)
- Synechococcus sp. (strain WH7803): serS, Serine--tRNA ligase (A5GN16; by sequence model)
- Synechocystis sp. (strain ATCC 27184 / PCC 6803 / Kazusa): serS, Serine--tRNA ligase (P73201; by sequence model)
- Syntrophobacter fumaroxidans (strain DSM 10017 / MPOB): serS, Serine--tRNA ligase (A0LI63; by sequence model)
- Syntrophomonas wolfei subsp. wolfei (strain DSM 2245B / Goettingen): serS, Serine--tRNA ligase (Q0B0Y5; by sequence model)
- Syntrophotalea carbinolica (strain DSM 2380 / NBRC 103641 / GraBd1) (Pelobacter carbinolicus): serS, Serine--tRNA ligase (Q3A7Q8; by sequence model)
- Teredinibacter turnerae (strain ATCC 39867 / T7901): serS, Serine--tRNA ligase (C5BIK4; by sequence model)
- Thermoanaerobacter pseudethanolicus (strain ATCC 33223 / 39E) (Clostridium thermohydrosulfuricum): serS, Serine--tRNA ligase (B0KAI8; by sequence model)
- Thermoanaerobacter sp. (strain X514): serS, Serine--tRNA ligase (B0K0Z5; by sequence model)
- Thermobifida fusca (strain YX): serS, Serine--tRNA ligase (Q47TZ5; by sequence model)
- Thermococcus gammatolerans (strain DSM 15229 / JCM 11827 / EJ3): serS, Serine--tRNA ligase (C5A226; by sequence model)
- Thermococcus kodakarensis (strain ATCC BAA-918 / JCM 12380 / KOD1) (Pyrococcus kodakaraensis (strain KOD1)): serS, Serine--tRNA ligase (Q5JE75; by sequence model)
- Thermococcus onnurineus (strain NA1): serS, Serine--tRNA ligase (B6YWW5; by sequence model)
- Thermococcus sibiricus (strain DSM 12597 / MM 739): serS, Serine--tRNA ligase (C6A4A3; by sequence model)
- Thermodesulfovibrio yellowstonii (strain ATCC 51303 / DSM 11347 / YP87): serS, Serine--tRNA ligase (B5YGU2; by sequence model)
- Thermomicrobium roseum (strain ATCC 27502 / DSM 5159 / P-2): serS, Serine--tRNA ligase (B9L131; by sequence model)
- Thermoplasma acidophilum (strain ATCC 25905 / DSM 1728 / JCM 9062 / NBRC 15155 / AMRC-C165): serS, Serine--tRNA ligase (Q9HKX5; by sequence model)
- Thermoplasma volcanium (strain ATCC 51530 / DSM 4299 / JCM 9571 / NBRC 15438 / GSS1): serS, Serine--tRNA ligase (Q979Z3; by sequence model)
- Thermosipho africanus (strain TCF52B): serS, Serine--tRNA ligase (B7IFW4; by sequence model)
- Thermosipho melanesiensis (strain DSM 12029 / CIP 104789 / BI429): serS, Serine--tRNA ligase (A6LJM6; by sequence model)
- Thermosynechococcus vestitus (strain NIES-2133 / IAM M-273 / BP-1): serS, Serine--tRNA ligase (Q8DIN0; by sequence model)
- Thermotoga maritima (strain ATCC 43589 / DSM 3109 / JCM 10099 / NBRC 100826 / MSB8): serS, Serine--tRNA ligase (Q9X199; by sequence model)
- Thermotoga neapolitana (strain ATCC 49049 / DSM 4359 / NBRC 107923 / NS-E): serS, Serine--tRNA ligase (B9K8V5; by sequence model)
- Thermotoga petrophila (strain ATCC BAA-488 / DSM 13995 / JCM 10881 / RKU-1): serS, Serine--tRNA ligase (A5IMJ4; by sequence model)
- Thermotoga sp. (strain RQ2): serS, Serine--tRNA ligase (B1LBU6; by sequence model)
- Thermus thermophilus (strain ATCC 27634 / DSM 579 / HB8): serS, Serine--tRNA ligase (Q5SJX7; by sequence model)
- Thermus thermophilus (strain ATCC BAA-163 / DSM 7039 / HB27): serS, Serine--tRNA ligase (P34945)
- Thioalkalivibrio sulfidiphilus (strain HL-EbGR7): serS, Serine--tRNA ligase (B8GQ80; by sequence model)
- Thiobacillus denitrificans (strain ATCC 25259 / T1): serS, Serine--tRNA ligase (Q3SJH9; by sequence model)
- Tolumonas auensis (strain DSM 9187 / NBRC 110442 / TA 4): serS, Serine--tRNA ligase (C4L937; by sequence model)
- Treponema denticola (strain ATCC 35405 / DSM 14222 / CIP 103919 / JCM 8153 / KCTC 15104): serS, Serine--tRNA ligase (Q73KB2; by sequence model)
- Treponema pallidum (strain DSM 117211 / Nichols): serS, Serine--tRNA ligase (O83653; by sequence model)
- Treponema pallidum subsp. pallidum (strain SS14): serS, Serine--tRNA ligase (B2S3N6; by sequence model)
- Trichlorobacter lovleyi (strain ATCC BAA-1151 / DSM 17278 / SZ) (Geobacter lovleyi): serS, Serine--tRNA ligase (B3EAQ9; by sequence model)
- Trichodesmium erythraeum (strain IMS101): serS, Serine--tRNA ligase (Q10YR2; by sequence model)
- Trichormus variabilis (strain ATCC 29413 / PCC 7937) (Anabaena variabilis): serS, Serine--tRNA ligase (Q3MCE0; by sequence model)
- Tropheryma whipplei (strain TW08/27) (Whipple's bacillus): serS, Serine--tRNA ligase (Q83HA1; by sequence model)
- Tropheryma whipplei (strain Twist) (Whipple's bacillus): serS, Serine--tRNA ligase (Q83FJ7; by sequence model)
- Ureaplasma parvum serovar 3 (strain ATCC 27815 / 27 / NCTC 11736): serS, Serine--tRNA ligase (B1AI95; by sequence model)
- Ureaplasma parvum serovar 3 (strain ATCC 700970): serS, Serine--tRNA ligase (Q9PR38; by sequence model)
- Ureaplasma urealyticum serovar 10 (strain ATCC 33699 / Western): serS, Serine--tRNA ligase (B5ZAT6; by sequence model)
- Variovorax paradoxus (strain S110): serS, Serine--tRNA ligase (C5CWN5; by sequence model)
- Verminephrobacter eiseniae (strain EF01-2): serS, Serine--tRNA ligase (A1WP10; by sequence model)
- Vesicomyosocius okutanii subsp. Calyptogena okutanii (strain HA): serS, Serine--tRNA ligase (A5CVL9; by sequence model)
- Vibrio atlanticus (strain LGP32) (Vibrio splendidus (strain Mel32)): serS, Serine--tRNA ligase (B7VH19; by sequence model)
- Vibrio campbellii (strain ATCC BAA-1116): serS, Serine--tRNA ligase (A7MSW8; by sequence model)
- Vibrio cholerae serotype O1 (strain ATCC 39315 / El Tor Inaba N16961): serS, Serine--tRNA ligase (Q9KSZ6; by sequence model)
- Vibrio cholerae serotype O1 (strain ATCC 39541 / Classical Ogawa 395 / O395): serS, Serine--tRNA ligase (A5F2H1; by sequence model)
- Vibrio cholerae serotype O1 (strain M66-2): serS, Serine--tRNA ligase (C3LU07; by sequence model)
- Vibrio parahaemolyticus serotype O3:K6 (strain RIMD 2210633): serS, Serine--tRNA ligase (Q87QP1; by sequence model)
- Vibrio vulnificus (strain CMCP6): serS, Serine--tRNA ligase (Q8D8M6; by sequence model)
- Vibrio vulnificus (strain YJ016): serS, Serine--tRNA ligase (Q7MLV2; by sequence model)
- Wigglesworthia glossinidia brevipalpis: serS, Serine--tRNA ligase (Q8D265; by sequence model)
- Wolbachia pipientis subsp. Culex pipiens (strain wPip): serS, Serine--tRNA ligase (B3CQ06; by sequence model)
- Wolbachia pipientis wMel: serS, Serine--tRNA ligase (Q73IW5; by sequence model)
- Wolbachia sp. subsp. Brugia malayi (strain TRS): serS, Serine--tRNA ligase (Q5GSH2; by sequence model)
- Wolinella succinogenes (strain ATCC 29543 / DSM 1740 / CCUG 13145 / JCM 31913 / LMG 7466 / NCTC 11488 / FDC 602W) (Vibrio succinogenes): serS, Serine--tRNA ligase (Q7M9J5; by sequence model)
- Xanthobacter versatilis: serS, Serine--tRNA ligase (A7INN1; by sequence model)
- Xanthomonas campestris pv. campestris (strain 8004): serS, Serine--tRNA ligase (Q4UTD4; by sequence model)
- Xanthomonas campestris pv. campestris (strain ATCC 33913 / DSM 3586 / NCPPB 528 / LMG 568 / P 25): serS, Serine--tRNA ligase (Q8PA92; by sequence model)
- Xanthomonas campestris pv. campestris (strain B100): serS, Serine--tRNA ligase (B0RUV8; by sequence model)
- Xanthomonas citri pv. citri (strain 306): serS, Serine--tRNA ligase (Q8PLY2; by sequence model)
- Xanthomonas euvesicatoria pv. vesicatoria (strain 85-10) (Xanthomonas campestris pv. vesicatoria): serS, Serine--tRNA ligase (Q3BUY8; by sequence model)
- Xanthomonas oryzae pv. oryzae (strain MAFF 311018): serS, Serine--tRNA ligase (Q2P3Y4; by sequence model)
- Xylella fastidiosa (strain 9a5c): serS, Serine--tRNA ligase (Q9PB58; by sequence model)
- Xylella fastidiosa (strain M12): serS, Serine--tRNA ligase (B0U3G5; by sequence model)
- Xylella fastidiosa (strain M23): serS, Serine--tRNA ligase (B2I631; by sequence model)
- Xylella fastidiosa (strain Temecula1 / ATCC 700964): serS, Serine--tRNA ligase (Q87BX8; by sequence model)
- Yersinia enterocolitica serotype O:8 / biotype 1B (strain NCTC 13174 / 8081): serS, Serine--tRNA ligase (A1JMG0; by sequence model)
- Yersinia pestis: serS, Serine--tRNA ligase (Q8ZGC4; by sequence model)
- Yersinia pestis (strain Pestoides F): serS, Serine--tRNA ligase (A4TN29; by sequence model)
- Yersinia pestis bv. Antiqua (strain Angola): serS, Serine--tRNA ligase (A9R5V2; by sequence model)
- Yersinia pestis bv. Antiqua (strain Antiqua): serS, Serine--tRNA ligase (Q1CA85; by sequence model)
- Yersinia pestis bv. Antiqua (strain Nepal516): serS, Serine--tRNA ligase (Q1CGF1; by sequence model)
- Yersinia pseudotuberculosis serotype I (strain IP32953): serS, Serine--tRNA ligase (Q66CJ9; by sequence model)
- Yersinia pseudotuberculosis serotype IB (strain PB1/+): serS, Serine--tRNA ligase (B2KA12; by sequence model)
- Yersinia pseudotuberculosis serotype O:1b (strain IP 31758): serS, Serine--tRNA ligase (A7FJY0; by sequence model)
- Yersinia pseudotuberculosis serotype O:3 (strain YPIII): serS, Serine--tRNA ligase (B1JRF0; by sequence model)
- Zymomonas mobilis subsp. mobilis (strain ATCC 31821 / ZM4 / CP4): serS, Serine--tRNA ligase (Q5NNV0; by sequence model)

Literature: PMID:7986071, PMID:4906848, PMID:10764807, PMID:24095058, PMID:22353712, PMID:19423848
